Type: protein
Organism: Homo sapiens

Targets:
1. [this protein] up-regulates the quantity of episterol ester (small molecule) by chemical modification. PMID 26787883
2. [this protein] down-regulates the quantity of 1,2-diacyl-sn-glycerol (small molecule) by chemical modification. PMID 26787883

Regulator: DAGLB
Identifier: Q8NCG7
Protein name: Diacylglycerol lipase-beta